Text mining of the figure suggests these Homo sapiens genes: TLR4, IL18, NLRP3, IRF6, PYCARD, TPPP3, EXOSC3, IL6

Caption: Putative mechanisms of ROS-dependent proinflammatory cytokine production in normal, healthy cells. During inflammasome-independent proinflammatory cytokine production (left), mtROS modulates the equilibrium between positive and negative regulators, which results in an increase in the rate of transcription of cytokines such as IL-6. Several steps in this pathway require further investigation. Specifically, how does activation of TLR4 by LPS result in an increase in ROS production from an individual mitochondrion (A), and how does mtROS inhibit negative regulators (e.g., MAPK phosphatases) of cytokine gene transcription (B)? Inflammasome-dependent proinflammatory cytokine production (right) requires inhibition of autophagy and mitophagy to increase the net amount of mtROS within the cell. The mechanism of this inhibition is unknown (C). Once mtROS accumulates, it activates the NLRP3 inflammasome, but the mechanism of this activation remains undefined (D). Once activated, the NLRP3 inflammasome undergoes a conformational change and assembles into a homooligomeric complex (one subunit is depicted) that catalyzes the activation of pro–caspase-1. In the case of IL-β, the active p10-p20 caspase-1 heterodimer cleaves pro–IL-1β to produce a mature form that is subsequently exported from the cell. AP-1, activator protein 1; ASC, apoptosis-associated speck-like protein; CARD, caspase recruitment domain; DAMP, damage-associated molecular patterns; IRF, interferon response factor; LRR, leucine-rich repeat; PAMP, pathogen-associated molecular patterns; PYD, pyrin domain.
Paper: Mitochondrial reactive oxygen species drive proinflammatory cytokine production. Edwina Naik, et al. J Exp Med. 2011 Mar 14;208(3):417-420. PMC3058577, Figure 1
Pathway figure: Putative mechanisms of ROS-dependent proinflammatory cytokine production in normal, healthy cells
